Text mining of the figure suggests these Homo sapiens genes: REM1, H1-2, ALDH3A2, STATH, TH, SGCD, PRDX2, GCH1

Caption: The biosynthetic pathway of rhynchophylline and isorhynchophylline in U. rhynchophylla. Solid arrows represent genes identified in the pathway and dashed arrows represent presumed genes
Paper: Evaluation of Reference Genes for Normalizing RT-qPCR and Analysis of the Expression Patterns of WRKY1 Transcription Factor and Rhynchophylline Biosynthesis-Related Genes in Uncaria rhynchophylla. Detian Mu, et al. Int J Mol Sci. 2023 Nov;24(22). PMC10671239, F1
Pathway figure: Biosynthetic pathway of rhynchophylline and isorhynchophylline in U
